Reaction: (15R)-hydroxy-(5Z,8Z,11Z,13E)-eicosatetraenoate + O2 = (5S,6E,8Z,11Z,13E,15R)-5-hydroperoxy-15-hydroxyicosa-6,8,11,13-tetraenoate
Mass and charge balanced.
Compounds:
- (15R)-hydroxy-(5Z,8Z,11Z,13E)-eicosatetraenoate (MNXM734295; chebi:78837), C20H31O3, charge -1, SMILES CCCCC[C@@H](O)/C=C/C=C\C/C=C\C/C=C\CCCC(=O)[O-]
- O2 (MNXM735438; chebi:15379), O2, charge 0, SMILES O=O
- (5S,6E,8Z,11Z,13E,15R)-5-hydroperoxy-15-hydroxyicosa-6,8,11,13-tetraenoate (MNXM819444; metacycM:CPD-22261), C20H31O5, charge -1, SMILES CCCCC[C@@H](O)/C=C/C=C\C/C=C\C=C\[C@H](CCCC(=O)[O-])OO

The same reaction in each source database:
- MetaCyc: 15(R)-HETE + dioxygen => (5S,6E,8Z,11Z,13E,15R)-5-hydroperoxy-15-hydroxyicosa-6,8,11,13-tetraenoate

Names: arachidonate 5-lipoxygenase
EC numbers: 1.13.11.34 (arachidonate 5-lipoxygenase)
Source identifiers: MetaCyc RXN-20580
MetaNetX MNXR164926
